Organism: Helicobacter pylori (strain DSM 105292 / G27)

Sub-pathway: (S)-dihydroorotate from bicarbonate
Step 2 of 3: Aspartate carbamoyltransferase catalytic subunit, gene pyrB (HPG27_346), UniProt B5ZAD2, EC 2.1.3.2
  carbamoyl phosphate + L-aspartate = N-carbamoyl-L-aspartate + phosphate + H(+) [RHEA:20013]
  Evidence for the pathway: by sequence model
Step 3 of 3: Dihydroorotase, gene pyrC (HPG27_540), UniProt B5Z6V2, EC 3.5.2.3
  (S)-dihydroorotate + H2O = N-carbamoyl-L-aspartate + H(+) [RHEA:24296]
  Cofactors: Zn(2+)
  Function: Catalyzes the reversible cyclization of carbamoyl aspartate to dihydroorotate.
  Evidence for the pathway: by sequence model

Sub-pathway: orotate from (S)-dihydroorotate (quinone route)
Step 1 of 1: Dihydroorotate dehydrogenase (quinone), gene pyrD (HPG27_417), UniProt B5Z6I2, EC 1.3.5.2
  (S)-dihydroorotate + a quinone = orotate + a quinol [RHEA:30187]
  Cofactors: FMN
  Location: Cell membrane; Peripheral membrane protein
  Evidence for the pathway: by sequence model

Sub-pathway: UMP from orotate
Step 1 of 2: Orotate phosphoribosyltransferase, gene pyrE (HPG27_1202), UniProt B5Z8Q2, EC 2.4.2.10
  orotidine 5'-phosphate + diphosphate = orotate + 5-phospho-alpha-D-ribose 1-diphosphate [RHEA:10380]
  Cofactors: Mg(2+)
  Function: Catalyzes the transfer of a ribosyl phosphate group from 5-phosphoribose 1-diphosphate to orotate, leading to the formation of orotidine monophosphate (OMP).
  Evidence for the pathway: by sequence model

Pathway: UMP biosynthesis via de novo pathway (pyrimidine metabolism) in Helicobacter pylori (strain DSM 105292 / G27).
